nimesulide (part 2 of 2)
Rattus norvegicus, Comparative Toxicogenomics Database, MeSH C012655

- [camphene co-treated with geraniol] inhibits the reaction [nimesulide results in decreased expression of SOD1 mRNA] (PMID 22509279)
- Silymarin inhibits the reaction [nimesulide results in decreased expression of SOD1 mRNA] (PMID 22509279)
- [camphene co-treated with geraniol] inhibits the reaction [nimesulide results in decreased expression of SOD2 mRNA] (PMID 22509279)
- [camphene co-treated with geraniol] inhibits the reaction [nimesulide results in decreased expression of SOD2 protein] (PMID 22509279)
- Silymarin inhibits the reaction [nimesulide results in decreased expression of SOD2 mRNA] (PMID 22509279)
- Silymarin inhibits the reaction [nimesulide results in decreased expression of SOD2 protein] (PMID 22509279)
- nimesulide inhibits the reaction [1-Methyl-4-phenyl-1,2,3,6-tetrahydropyridine results in increased expression of TNF mRNA] (PMID 22940226)
- nimesulide inhibits the reaction [Dietary Fats results in increased expression of TNF mRNA] (PMID 19247274, 20039930)
- nimesulide inhibits the reaction [Dietary Fats results in increased expression of TNF protein] (PMID 20039930)
- nimesulide inhibits the reaction [Freund's Adjuvant results in increased expression of TNF protein] (PMID 17377112)

Effects on cell and tissue processes:
- nimesulide promotes the reaction [Dextran Sulfate results in increased apoptotic process], in Colon, Intestinal Mucosa (PMID 10783320)
- [camphene co-treated with geraniol] inhibits the reaction [nimesulide affects bilirubin transport], in Serum (PMID 22509279)
- [camphene co-treated with geraniol] inhibits the reaction [[nimesulide affects bilirubin transport] which results in increased abundance of Bilirubin], in Serum (PMID 22509279)
- nimesulide affects bilirubin transport, in Serum (PMID 22509279)
- [nimesulide affects bilirubin transport] which results in increased abundance of Bilirubin, in Serum (PMID 22509279)
- Silymarin inhibits the reaction [nimesulide affects bilirubin transport], in Serum (PMID 22509279)
- Silymarin inhibits the reaction [[nimesulide affects bilirubin transport] which results in increased abundance of Bilirubin], in Serum (PMID 22509279)
- [Estradiol co-treated with nimesulide] results in decreased dendrite extension, in Purkinje Cells (PMID 23054057)
- nimesulide results in increased dendrite extension, in Purkinje Cells (PMID 23054057)
- [Estradiol co-treated with nimesulide] results in decreased dendritic spine development, in Purkinje Cells (PMID 23054057)
- nimesulide results in increased dendritic spine development, in Purkinje Cells (PMID 23054057)
- nimesulide results in increased detection of oxidative stress, in Liver (PMID 24486436)
- [camphene co-treated with geraniol] inhibits the reaction [nimesulide results in decreased electron transport chain], in Mitochondria, Liver (PMID 22509279)
- nimesulide results in decreased electron transport chain, in Mitochondria, Liver (PMID 22509279)
- Silymarin inhibits the reaction [nimesulide results in decreased electron transport chain], in Mitochondria, Liver (PMID 22509279)
- [camphene co-treated with geraniol] inhibits the reaction [nimesulide results in increased glutathione metabolic process], in Mitochondria, Liver (PMID 22509279)
- [camphene co-treated with geraniol] inhibits the reaction [[nimesulide results in increased glutathione metabolic process] which results in decreased abundance of Glutathione], in Mitochondria, Liver (PMID 22509279)
- nimesulide results in increased glutathione metabolic process, in Mitochondria, Liver (PMID 22509279)
- [nimesulide results in increased glutathione metabolic process] which results in decreased abundance of Glutathione, in Mitochondria, Liver (PMID 22509279)
- Silymarin inhibits the reaction [nimesulide results in increased glutathione metabolic process], in Mitochondria, Liver (PMID 22509279)
- Silymarin inhibits the reaction [[nimesulide results in increased glutathione metabolic process] which results in decreased abundance of Glutathione], in Mitochondria, Liver (PMID 22509279)
- [camphene co-treated with geraniol] inhibits the reaction [nimesulide results in increased lipid oxidation], in Mitochondria, Liver (PMID 22509279)
- [camphene co-treated with geraniol] inhibits the reaction [nimesulide results in increased lipid oxidation], in Liver, Cytosol (PMID 22509279)
- [camphene co-treated with geraniol] inhibits the reaction [[nimesulide results in increased lipid oxidation] which results in increased abundance of Malondialdehyde], in Mitochondria, Liver (PMID 22509279)
- [camphene co-treated with geraniol] inhibits the reaction [[nimesulide results in increased lipid oxidation] which results in increased abundance of Malondialdehyde], in Liver, Cytosol (PMID 22509279)
- nimesulide results in increased lipid oxidation, in Mitochondria, Liver (PMID 22509279)
- nimesulide results in increased lipid oxidation, in Liver, Cytosol (PMID 22509279)
- [nimesulide results in increased lipid oxidation] which results in increased abundance of Malondialdehyde, in Mitochondria, Liver (PMID 22509279)
- [nimesulide results in increased lipid oxidation] which results in increased abundance of Malondialdehyde, in Liver, Cytosol (PMID 22509279)
- Silymarin inhibits the reaction [nimesulide results in increased lipid oxidation], in Mitochondria, Liver (PMID 22509279)
- Silymarin inhibits the reaction [nimesulide results in increased lipid oxidation], in Liver, Cytosol (PMID 22509279)
- Silymarin inhibits the reaction [[nimesulide results in increased lipid oxidation] which results in increased abundance of Malondialdehyde], in Mitochondria, Liver (PMID 22509279)
- Silymarin inhibits the reaction [[nimesulide results in increased lipid oxidation] which results in increased abundance of Malondialdehyde], in Liver, Cytosol (PMID 22509279)
- [camphene co-treated with geraniol] inhibits the reaction [nimesulide results in decreased maintenance of protein location in mitochondrion], in Liver (PMID 22509279)
- [camphene co-treated with geraniol] inhibits the reaction [[nimesulide results in decreased maintenance of protein location in mitochondrion] which affects the localization of AIFM1 protein], in Liver (PMID 22509279)
- [camphene co-treated with geraniol] inhibits the reaction [[nimesulide results in decreased maintenance of protein location in mitochondrion] which affects the localization of CYCS protein], in Liver (PMID 22509279)
- [camphene co-treated with geraniol] inhibits the reaction [[nimesulide results in decreased maintenance of protein location in mitochondrion] which affects the localization of ENDOG protein], in Liver (PMID 22509279)
- nimesulide results in decreased maintenance of protein location in mitochondrion, in Liver (PMID 22509279)
- [nimesulide results in decreased maintenance of protein location in mitochondrion] which affects the localization of AIFM1 protein, in Liver (PMID 22509279)
- [nimesulide results in decreased maintenance of protein location in mitochondrion] which affects the localization of CYCS protein, in Liver (PMID 22509279)
- [nimesulide results in decreased maintenance of protein location in mitochondrion] which affects the localization of ENDOG protein, in Liver (PMID 22509279)
- Silymarin inhibits the reaction [nimesulide results in decreased maintenance of protein location in mitochondrion], in Liver (PMID 22509279)
- Silymarin inhibits the reaction [[nimesulide results in decreased maintenance of protein location in mitochondrion] which affects the localization of AIFM1 protein], in Liver (PMID 22509279)
- Silymarin inhibits the reaction [[nimesulide results in decreased maintenance of protein location in mitochondrion] which affects the localization of CYCS protein], in Liver (PMID 22509279)
- Silymarin inhibits the reaction [[nimesulide results in decreased maintenance of protein location in mitochondrion] which affects the localization of ENDOG protein], in Liver (PMID 22509279)
- nimesulide inhibits the reaction [Kainic Acid results in increased membrane lipid catabolic process], in Brain (PMID 12807536)
- [camphene co-treated with geraniol] inhibits the reaction [nimesulide results in increased negative regulation of glutathione peroxidase activity], in Mitochondria, Liver (PMID 22509279)
- [camphene co-treated with geraniol] inhibits the reaction [nimesulide results in increased negative regulation of glutathione peroxidase activity], in Liver, Cytosol (PMID 22509279)
- nimesulide results in increased negative regulation of glutathione peroxidase activity, in Mitochondria, Liver (PMID 22509279)
- nimesulide results in increased negative regulation of glutathione peroxidase activity, in Liver, Cytosol (PMID 22509279)
- Silymarin inhibits the reaction [nimesulide results in increased negative regulation of glutathione peroxidase activity], in Mitochondria, Liver (PMID 22509279)
- Silymarin inhibits the reaction [nimesulide results in increased negative regulation of glutathione peroxidase activity], in Liver, Cytosol (PMID 22509279)
- [camphene co-treated with geraniol] inhibits the reaction [nimesulide results in increased negative regulation of superoxide dismutase activity], in Mitochondria, Liver (PMID 22509279)
- [camphene co-treated with geraniol] inhibits the reaction [nimesulide results in increased negative regulation of superoxide dismutase activity], in Liver, Cytosol (PMID 22509279)
- nimesulide results in increased negative regulation of superoxide dismutase activity, in Mitochondria, Liver (PMID 22509279)
- nimesulide results in increased negative regulation of superoxide dismutase activity, in Liver, Cytosol (PMID 22509279)
- Silymarin inhibits the reaction [nimesulide results in increased negative regulation of superoxide dismutase activity], in Mitochondria, Liver (PMID 22509279)
- Silymarin inhibits the reaction [nimesulide results in increased negative regulation of superoxide dismutase activity], in Liver, Cytosol (PMID 22509279)
- nimesulide results in decreased neutrophil extravasation, in Colon, Intestinal Mucosa (PMID 11820457)
- [camphene co-treated with geraniol] inhibits the reaction [nimesulide results in increased nicotinamide nucleotide metabolic process], in Mitochondria, Liver (PMID 22509279)
- [camphene co-treated with geraniol] inhibits the reaction [[nimesulide results in increased nicotinamide nucleotide metabolic process] which results in increased oxidation of NAD], in Mitochondria, Liver (PMID 22509279)
- [camphene co-treated with geraniol] inhibits the reaction [[nimesulide results in increased nicotinamide nucleotide metabolic process] which results in increased oxidation of NADP], in Mitochondria, Liver (PMID 22509279)
- nimesulide results in increased nicotinamide nucleotide metabolic process, in Mitochondria, Liver (PMID 22509279)
- [nimesulide results in increased nicotinamide nucleotide metabolic process] which results in increased oxidation of NAD, in Mitochondria, Liver (PMID 22509279)
- [nimesulide results in increased nicotinamide nucleotide metabolic process] which results in increased oxidation of NADP, in Mitochondria, Liver (PMID 22509279)
- Silymarin inhibits the reaction [nimesulide results in increased nicotinamide nucleotide metabolic process], in Mitochondria, Liver (PMID 22509279)
- Silymarin inhibits the reaction [[nimesulide results in increased nicotinamide nucleotide metabolic process] which results in increased oxidation of NAD], in Mitochondria, Liver (PMID 22509279)
- Silymarin inhibits the reaction [[nimesulide results in increased nicotinamide nucleotide metabolic process] which results in increased oxidation of NADP], in Mitochondria, Liver (PMID 22509279)
- nimesulide results in increased positive regulation of cell death, in Hepatocytes, Cells, Cultured (PMID 26524229)
- [camphene co-treated with geraniol] inhibits the reaction [nimesulide results in increased positive regulation of mitochondrial depolarization], in Mitochondria, Liver (PMID 22509279)
- nimesulide results in increased positive regulation of mitochondrial depolarization, in Mitochondria, Liver (PMID 22509279)
- Silymarin inhibits the reaction [nimesulide results in increased positive regulation of mitochondrial depolarization], in Mitochondria, Liver (PMID 22509279)
- [camphene co-treated with geraniol] inhibits the reaction [nimesulide results in increased positive regulation of mitochondrial membrane permeability], in Mitochondria, Liver (PMID 22509279)
- nimesulide results in increased positive regulation of mitochondrial membrane permeability, in Mitochondria, Liver (PMID 22509279)
- Silymarin inhibits the reaction [nimesulide results in increased positive regulation of mitochondrial membrane permeability], in Mitochondria, Liver (PMID 22509279)
- [camphene co-treated with geraniol] inhibits the reaction [nimesulide results in increased positive regulation of reactive oxygen species biosynthetic process], in Mitochondria, Liver (PMID 22509279)
- nimesulide results in increased positive regulation of reactive oxygen species biosynthetic process, in Mitochondria, Liver (PMID 22509279)
- Silymarin inhibits the reaction [nimesulide results in increased positive regulation of reactive oxygen species biosynthetic process], in Mitochondria, Liver (PMID 22509279)
- [camphene co-treated with geraniol] inhibits the reaction [nimesulide results in increased positive regulation of superoxide anion generation], in Mitochondria, Liver (PMID 22509279)
- nimesulide results in increased positive regulation of superoxide anion generation, in Mitochondria, Liver (PMID 22509279)
- Silymarin inhibits the reaction [nimesulide results in increased positive regulation of superoxide anion generation], in Mitochondria, Liver (PMID 22509279)
- nimesulide affects the reaction [[2-(4-(2-carboxyethyl)phenethylamino)-5'-N-ethylcarboxamidoadenosine co-treated with Carrageenan] affects prostaglandin biosynthetic process], in Plasma (PMID 27188793)
- [camphene co-treated with geraniol] inhibits the reaction [nimesulide results in increased protein oxidation], in Mitochondria, Liver (PMID 22509279)
- [camphene co-treated with geraniol] inhibits the reaction [nimesulide results in increased protein oxidation], in Liver, Cytosol (PMID 22509279)
- nimesulide results in increased protein oxidation, in Mitochondria, Liver (PMID 22509279)
- nimesulide results in increased protein oxidation, in Liver, Cytosol (PMID 22509279)
- Silymarin inhibits the reaction [nimesulide results in increased protein oxidation], in Mitochondria, Liver (PMID 22509279)
- Silymarin inhibits the reaction [nimesulide results in increased protein oxidation], in Liver, Cytosol (PMID 22509279)
- [camphene co-treated with geraniol] inhibits the reaction [nimesulide results in increased reactive nitrogen species metabolic process], in Mitochondria, Liver (PMID 22509279)
- [camphene co-treated with geraniol] inhibits the reaction [[nimesulide results in increased reactive nitrogen species metabolic process] which results in increased abundance of Reactive Nitrogen Species], in Mitochondria, Liver (PMID 22509279)
- nimesulide results in increased reactive nitrogen species metabolic process, in Mitochondria, Liver (PMID 22509279)
- [nimesulide results in increased reactive nitrogen species metabolic process] which results in increased abundance of Reactive Nitrogen Species, in Mitochondria, Liver (PMID 22509279)
- Silymarin inhibits the reaction [nimesulide results in increased reactive nitrogen species metabolic process], in Mitochondria, Liver (PMID 22509279)
- Silymarin inhibits the reaction [[nimesulide results in increased reactive nitrogen species metabolic process] which results in increased abundance of Reactive Nitrogen Species], in Mitochondria, Liver (PMID 22509279)
- nimesulide results in increased reactive oxygen species biosynthetic process, in Liver (PMID 24136188)
- nimesulide inhibits the reaction [Dextran Sulfate results in increased response to oxidative stress], in Colon, Intestinal Mucosa (PMID 10783320)
- nimesulide inhibits the reaction [Kainic Acid results in increased response to oxidative stress], in Brain (PMID 12807536)
- nimesulide results in decreased response to oxidative stress, in Hippocampus (PMID 17564305)
